Kinetic measurements of one enzymatic reaction
Rhodococcus sp.: amidase (EC 3.5.1.4). Source: Acyl transfer activity of an amidase from Rhodococcus sp. strain R312: formation of a wide range of hydroxamic acids (PMID 9687439).
  - forward direction; rate law Ping Pong Bi Bi; recombinant; pH 7, 22 °C; Km(Hydroxylamine) 0.007 M, concentration(Hydroxylamine) 0.5 M, concentration(unknown compound) 0.00165 mg/ml, Km(Metachrylamide) 0.0001 M, kcat 8 s^-1, concentration(Metachrylamide) 0.1 M

Reaction: Hydroxylamine + Metachrylamide <-> NH3 + Metachrylylhydroxamic acid (SABIO-RK)